Pathway figure: CSCs are an important contributor to tumor chemoresistance because of their ability to survive platinum-based chemotherapies
Paper: Targeting Notch, a key pathway for ovarian cancer stem cells, sensitizes tumors to platinum therapy. Shannon M. McAuliffe, et al. Proc Natl Acad Sci U S A. 2012 Oct 23;109(43):E2939-E2948. PMC3491453, F1
Automatic matches of the figure's words to Homo sapiens gene names (unchecked): NOTCH4, NOTCH3, NOTCH2, NOTCH1

Caption: CSCs are an important contributor to tumor chemoresistance because of their ability to survive platinum-based chemotherapies. Current platinum therapies target the bulk of non-CSC tumor cells, thus reducing tumor mass but leaving behind platinum-resistant CSCs. Accumulation of drug-resistant CSCs might explain why the vast majority of ovarian cancer patients relapse after chemotherapy and become increasingly platinum resistant. Consequently, successful tumor remission requires a dual combination therapy that targets and eliminates both CSCs and non-CSC tumor cells.
